HBB: pathway-derived functional interactions
Reactome functional interaction network. Organism: Homo sapiens.

HBB is acted on by [activation] CHMP2A, CHMP2B, CHMP3, CHMP4A, CHMP4B, CHMP4C, CHMP6, CHMP7, MVB12A, MVB12B, TSG101, UBAP1, VPS28, VPS37A, VPS37B, VPS37C, VPS37D.
HBB is acted on by [catalysis] CYB5R1, CYB5R2, CYB5R4, CYB5RL.
HBB is acted on by [expression control] GATA1.
HBB is functionally linked, without direction, to [same complex, same reaction, shared input] HBA1.
HBB is functionally linked, without direction, to [same complex, shared input] APOA1, APOL1, CD163, HBA2, HP, HPR, HSP90AA1, HSP90AB1, HSPA8, LAMP2.
HBB is functionally linked, without direction, to [shared input] HPX.